Ligand: NNMT inhibitor 14 [PMID: 35904556]
Type: synthetic organic

Targets:
- nicotinamide N-methyltransferase [NNMT] (inhibitor, inhibition; pIC50 9.0; human; PMID 35904556)
- nicotinamide N-methyltransferase [NNMT] (inhibitor, inhibition; pIC50 6.4; human; PMID 35904556)